AT2G04540, 3-oxoacyl-[acyl-carrier-protein] synthase (Arabidopsis thaliana)
============================================================

Lipid-related gene in the LIPID MAPS Proteome Database (LMP009721). Gene ID 814996. UniProt Q8L3X9.

Synonyms: T1O3.5; T1O3_5
Alternate names: 3-oxoacyl-[acyl-carrier-protein] synthase
EC Number: 2.3.1.41
Catalytic Activity: Acyl-[acyl-carrier-protein] + malonyl-[acyl- carrier-protein] = 3-oxoacyl-[acyl-carrier-protein] + CO(2) + [acyl-carrier-protein].
Disruption Phenotype: Slow growth and bleached leaf phenotype when grown under ambient air, but normal growth under CO(2)-enriched air. Highly prevents lipoylation of the H-protein subunit of the glycine decarboxylase (GDC) in leaves, but has only a limited effect on the lipoylation of the E2 subunits of pyruvate dehydrogenase (PDH) and alpha-ketoacid dehydrogenase (KGDH) complexes in leaves and even no effect in roots. {ECO:0000269 PubMed:17616510}.
Enzyme Regulation: Inhibited by cerulenin.
Function: Catalyzes all the condensation reaction of fatty acid synthesis by the addition to an acyl acceptor of two carbons from malonyl-ACP. Able to elongate saturated acyl chains from 4 to at least 16 carbons. Uses malonyl-CoA but not acetyl-CoA as primer substrate. When expressed in a heterologous system, reveals a bimodal distribution of products, with peaks at C8 and C14-C16. The major product of the reaction (octanoyl-ACP) is required for the lipoylation of essential mitochondrial proteins. {ECO:0000269 PubMed:17616510}.
Pathway: Lipid metabolism; fatty acid biosynthesis.
Similarity: Belongs to the beta-ketoacyl-ACP synthases family. {ECO:0000305}.
Subcellular Location: Mitochondrion {ECO:0000269 PubMed:14660674}.
Subunit: Homodimer. {ECO:0000269 PubMed:15527780}.
Tissue Specificity: Expressed at the same level in leaves, roots and flowers. {ECO:0000269 PubMed:14660674}.
KEGG pathways: Biotin metabolism; Fatty acid biosynthesis; Fatty acid metabolism
GO function: 3-oxoacyl-[acyl-carrier-protein] synthase activity (IEA)
GO process: fatty acid biosynthetic process (IEA)
GO component: mitochondrion (IEA)
Domains: 3-oxoacyl-[acyl-carrier-protein] synthase 2; Beta-ketoacyl synthase, C-terminal; Beta-ketoacyl synthase, N-terminal; Beta-ketoacyl synthase, active site; Thiolase-like; Thiolase-like, subgroup